MNXR193955: reaction in the MetaNetX namespace

Reaction: GDP + alpha-D-mannosyl-(1->3)-N-acetyl-beta-D-quinovosaminyl-diphospho-ditrans,octacis-undecaprenol + H(+) = GDP-alpha-D-mannose + N-acetyl-alpha-D-quinovosaminyl-diphospho-ditrans,octacis-undecaprenol
Mass and charge balanced.
Compounds:
- GDP (MNXM1103285; chebi:58189), C10H12N5O11P2, charge -3, SMILES NC1=NC2=C(N=CN2[C@@H]2O[C@H](COP(=O)([O-])OP(=O)([O-])[O-])[C@@H](O)[C@H]2O)C(=O)N1
- alpha-D-mannosyl-(1->3)-N-acetyl-beta-D-quinovosaminyl-diphospho-ditrans,octacis-undecaprenol (MNXM1132947; metacycM:CPD2B4Q-1), C69H113NO16P2, charge -2, SMILES CC(=O)N[C@H]1[C@H](OP(=O)([O-])OP(=O)([O-])OC/C=C(/C)CC/C=C(/C)CC/C=C(/C)CC/C=C(/C)CC/C=C(/C)CC/C=C(/C)CC/C=C(/C)CC/C=C(/C)CC/C=C(\C)CC/C=C(\C)CCC=C(C)C)O[C@H](C)[C@@H](O)[C@@H]1O[C@H]1O[C@H](CO)[C@@H](O)[C@H](O)[C@@H]1O
- H(+) (MNXM1; mnx:PROTON), H, charge 1, SMILES [H+]
- GDP-alpha-D-mannose (MNXM1104188; chebi:57527), C16H23N5O16P2, charge -2, SMILES NC1=NC2=C(N=CN2[C@@H]2O[C@H](COP(=O)([O-])OP(=O)([O-])O[C@H]3O[C@H](CO)[C@@H](O)[C@H](O)[C@@H]3O)[C@@H](O)[C@H]2O)C(=O)N1
- N-acetyl-alpha-D-quinovosaminyl-diphospho-ditrans,octacis-undecaprenol (MNXM1132915; metacycM:CPD-24438), C63H103NO11P2, charge -2, SMILES CC(=O)N[C@H]1[C@@H](OP(=O)([O-])OP(=O)([O-])OC/C=C(/C)CC/C=C(/C)CC/C=C(/C)CC/C=C(/C)CC/C=C(/C)CC/C=C(/C)CC/C=C(/C)CC/C=C(/C)CC/C=C(\C)CC/C=C(\C)CCC=C(C)C)O[C@H](C)[C@@H](O)[C@@H]1O
EC numbers: 2.4.1

The same reaction in each source database:
- MetaCyc RXN2B4Q-42: GDP-alpha-D-mannose + N-acetyl-alpha-D-quinovosaminyl-diphospho-ditrans,octacis-undecaprenol => alpha-D-mannosyl-(1->3)-N-acetyl-beta-D-quinovosaminyl-diphospho-ditrans,octacis-undecaprenol + GDP + H+
